Organism: Homo sapiens

Regulation collected from pathway and interaction resources:
- E2F4 (Transcription factor E2F4) regulates transcription of [this gene product] [HTRIdb; PMID 17531812]
- FOXP3 (Forkhead box protein P3) regulates transcription of [this gene product] [HTRIdb; PMID 20554955]

Intercellular roles and location: intracellular, transmembrane

Target: CLN8
Identifier: Q9UBY8
Protein name: Protein CLN8